Regulatory Network and Pathway Enrichment Analysis
Molecular mechanisms of bone metastasis in breast cancer based on transcriptomic and microbiomic analysis. Dihui Zhang, et al. Cancer Causes Control. 2025 Sep 5;36(12). PMC12630291, F8

Regulatory Network and Pathway Enrichment Analysis. The interconnections between the regulatory network, including specific miRNAs and their target genes, and their influence on breast cancer, bone metastasis, and gut microbes

Text mining of the figure suggests these Homo sapiens genes: ENPP2, PDGFRA, TNF
